Organism: Mus musculus

Receptors in cell-cell communication lists:
1. Nrp2 (Neuropilin-2): listed by LIANA mouse consensus

Ligand: Rarres1